Thioridazine
Cavia porcellus, Comparative Toxicogenomics Database, MeSH D013881

Thioridazine binds to protein:
- DRD2 (PMID 6147851)

Effects on cell and tissue processes:
- Thioridazine results in increased negative regulation of heart rate, in Heart (PMID 25822712)
- Thioridazine results in increased negative regulation of voltage-gated potassium channel activity involved in ventricular cardiac muscle cell action potential repolarization, in Heart (PMID 25822712)
